# Kctd16
Organism: Mus musculus
Protein name: BTB/POZ domain-containing protein KCTD16

Ligands in cell-cell communication lists:
1. gamma-Aminobutyric acid: listed by MEBOCOST; metabolite channel